Organism: Escherichia coli K-12 MG1655
EC: 3.6.5.-
Location: Cytoplasm
General function: Involved in GTPase activity
Specific function: This protein promotes the GTP-dependent translocation of the nascent protein chain from the A-site to the P-site of the ribosome

## Gene Ontology
Component: cell part; intracellular
Function: binding; catalytic activity; GTP binding; GTPase activity; guanyl nucleotide binding; guanyl ribonucleotide binding; hydrolase activity; hydrolase activity, acting on acid anhydrides; hydrolase activity, acting on acid anhydrides, in phosphorus-containing anhydrides; nucleic acid binding; nucleoside-triphosphatase activity; nucleotide binding; purine nucleotide binding; pyrophosphatase activity; RNA binding; translation elongation factor activity; translation factor activity, nucleic acid binding
Process: biosynthetic process; cellular macromolecule biosynthetic process; macromolecule biosynthetic process; metabolic process; translational elongation

## References
PMID 7016587, PMID 9278503, PMID 16738553, PMID 1398129, PMID 9298646, PMID 7042386, PMID 6989816, PMID 12859903, PMID 7011903, PMID 6322136, PMID 18723842

Protein: Elongation factor G (fusA, b3340, UniProt P0A6M8); also called EF-G